Regulated entity: RECQL4
Type: protein
Organism: Homo sapiens
Identifier: O94761
Protein name: ATP-dependent DNA helicase Q4

Curated causal relations that act on it:
UBR1 (E3 ubiquitin-protein ligase UBR1) up-regulates RECQL4 by binding.
  Evidence (PMID 15317757; Homo sapiens, HeLa cell): The isolated recql4, assayed as a complex with ubr1 and ubr2, exhibited dna-stimulated atpase activity but was inactive as either dna helicase or dna translocase / the discovery, in the present work, that these ub ligases, ubr1 and ubr2, interact with the putative helicase recql4 (fig. 2), and that recql4 is a long-lived, non-ubiquitylated protein in hela cells

UBR2 (E3 ubiquitin-protein ligase UBR2) up-regulates RECQL4 by binding.
  Evidence (PMID 15317757; Homo sapiens, HeLa cell): The isolated recql4, assayed as a complex with ubr1 and ubr2, exhibited dna-stimulated atpase activity but was inactive as either dna helicase or dna translocase / the discovery, in the present work, that these ub ligases, ubr1 and ubr2, interact with the putative helicase recql4 (fig. 2), and that recql4 is a long-lived, non-ubiquitylated protein in hela cells

CDK1 (Cyclin-dependent kinase 1) up-regulates the activity of RECQL4 by phosphorylation at Ser251 (EVSIRVGsPQPSSSG).
  Evidence (PMID 29229926; Homo sapiens, HEK-293T cell): During S/G2 phases, CDK1 and CDK2 (CDK1/2) phosphorylate RECQL4 on serines 89 and 251, enhancing MRE11/RECQL4 interaction and RECQL4 recruitment to DSBs.

CDK2 (Cyclin-dependent kinase 2) up-regulates the activity of RECQL4 by phosphorylation at Ser251 (EVSIRVGsPQPSSSG).
  Evidence (PMID 29229926; Homo sapiens, HEK-293T cell): During S/G2 phases, CDK1 and CDK2 (CDK1/2) phosphorylate RECQL4 on serines 89 and 251, enhancing MRE11/RECQL4 interaction and RECQL4 recruitment to DSBs.

MCM10 (Protein MCM10 homolog) down-regulates RECQL4 by binding.
  Evidence (PMID 19696745; Homo sapiens): Mcm10 inhibits recq4 helicase activity.